Organism: Rickettsia prowazekii (strain Madrid E)

Member: Bifunctional protein FolD, gene folD (RP515), UniProt Q9ZD32, EC 1.5.1.5, 3.5.4.9
  (6R)-5,10-methylene-5,6,7,8-tetrahydrofolate + NADP(+) = (6R)-5,10-methenyltetrahydrofolate + NADPH [RHEA:22812]
  (6R)-5,10-methenyltetrahydrofolate + H2O = (6R)-10-formyltetrahydrofolate + H(+) [RHEA:23700]
  Evidence for the pathway: by sequence model
Member: Serine hydroxymethyltransferase, gene glyA (RP743), UniProt O08370, EC 2.1.2.1
  (6R)-5,10-methylene-5,6,7,8-tetrahydrofolate + glycine + H2O = (6S)-5,6,7,8-tetrahydrofolate + L-serine [RHEA:15481]
  Cofactors: pyridoxal 5'-phosphate
  Location: Cytoplasm
  Function: Catalyzes the reversible interconversion of serine and glycine with tetrahydrofolate (THF) serving as the one-carbon carrier. This reaction serves as the major source of one-carbon groups required for the biosynthesis of purines, thymidylate, methionine, and other important biomolecules. Also exhibits THF-independent aldolase activity toward beta-hydroxyamino acids, producing glycine and aldehydes, via a retro-aldol mechanism.
  Evidence for the pathway: by sequence model

Pathway: tetrahydrofolate interconversion (one-carbon metabolism) in Rickettsia prowazekii (strain Madrid E).
